Type: antibody

Targets:
programmed cell death 1 (CD279) [PDCD1] (antibody, binding; pKd 9.7; human)
programmed cell death 1 (CD279) (antibody, binding; pKd 12.0; monkey)

Ligand: prolgolimab